Pathway figure: HBV evasion and activation of the cGAS-STING pathway
Paper: Targeting cGAS-STING: modulating the immune landscape of hepatic diseases. Feng Xue, et al. Front Immunol. 2025;16(NA). PMC11911377, F5
Candidate Homo sapiens genes, from OCR of the figure and alias matching: HAT1, CGAS, KPNA2

Caption: Mechanisms of HBV evasion and activation of the cGAS-STING pathway. HBV employs multiple strategies to evade detection by the cGAS-STING pathway, including nucleocapsid shielding of viral DNA, HBx-mediated cGAS degradation, epigenetic silencing and nuclear relocalization of cGAS, and disruption of STING ubiquitination by HBV polymerase. Despite these evasion tactics, activation of the cGAS-STING pathway through STING agonists can enhance antiviral activity by increasing the production of interferons (IFNs) and interferon-stimulated genes (ISGs). cGAS, cyclic GMP-AMP synthase; STING, stimulator of interferon genes; cccDNA, covalently closed circular DNA; rcDNA, relaxed circular DNA; pgRNA, pregenomic RNA; sgRNA, subgenomic RNA; HBx, HBV X protein; HAT1, histone acetyltransferase 1; miR-181a-5p, microRNA-181a-5p; KPNA2, karyopherin subunit alpha 2; cGAS mRNA, cyclic GMP-AMP synthase messenger RNA
